RHEA:36263: O-ureido-L-serine synthase

Enzyme classification: EC 2.6.99.3, O-ureido-L-serine synthase
Equation: hydroxyurea + O-acetyl-L-serine = O-ureido-L-serine + acetate + H(+)
Left side:
- hydroxyurea: CHEBI:44423; formula CH4N2O2, charge 0; SMILES NC(=O)NO
- O-acetyl-L-serine [O-acetyl-L-serine zwitterion]: CHEBI:58340; formula C5H9NO4, charge 0; SMILES CC(=O)OC[C@H]([NH3+])C(=O)[O-]
Right side:
- O-ureido-L-serine [O-ureido-L-serine zwitterion]: CHEBI:73389; formula C4H9N3O4, charge 0; SMILES NC(=O)NOC[C@H]([NH3+])C(=O)[O-]
- acetate: CHEBI:30089; formula C2H3O2, charge -1; SMILES CC(=O)[O-]
- H(+) [hydron]: CHEBI:15378; formula H, charge 1; SMILES [H+]
Reaction SMILES (left to right): NC(=O)NO.CC(=O)OC[C@H]([NH3+])C(=O)[O-]>>NC(=O)NOC[C@H]([NH3+])C(=O)[O-].CC(=O)[O-].[H+]
Status: approved, chemically balanced.
Cross-references: MetaCyc RXN-14458; KEGG R10461

Enzymes curated in Swiss-Prot (1 proteins, 1 organisms):
- Streptomyces lavendulae: dcsD, O-ureido-L-serine synthase (D2Z027; experimental; PMID:23529730, PMID:26207937)

Literature: PMID:20086163, PMID:23529730
